Siroheme biosynthesis in Escherichia coli O157:H7

Class: Porphyrin-containing compound metabolism

Sub-pathway: precorrin-2 from uroporphyrinogen III
Step 1 of 1: Siroheme synthase, gene cysG (Z4729), UniProt P0AEA9, EC 2.1.1.107, 1.3.1.76, 4.99.1.4
  uroporphyrinogen III + 2 S-adenosyl-L-methionine = precorrin-2 + 2 S-adenosyl-L-homocysteine + H(+) [RHEA:32459]
  precorrin-2 + NAD(+) = sirohydrochlorin + NADH + 2 H(+) [RHEA:15613]
  siroheme + 2 H(+) = sirohydrochlorin + Fe(2+) [RHEA:24360]
  Function: Multifunctional enzyme that catalyzes the SAM-dependent methylations of uroporphyrinogen III at position C-2 and C-7 to form precorrin-2 via precorrin-1. Then it catalyzes the NAD-dependent ring dehydrogenation of precorrin-2 to yield sirohydrochlorin. Finally, it catalyzes the ferrochelation of sirohydrochlorin to yield siroheme.
  Evidence for the pathway: by sequence model

Sub-pathway: sirohydrochlorin from precorrin-2
Step 1 of 1: Siroheme synthase, gene cysG (Z4729), UniProt P0AEA9, EC 2.1.1.107, 1.3.1.76, 4.99.1.4
  uroporphyrinogen III + 2 S-adenosyl-L-methionine = precorrin-2 + 2 S-adenosyl-L-homocysteine + H(+) [RHEA:32459]
  precorrin-2 + NAD(+) = sirohydrochlorin + NADH + 2 H(+) [RHEA:15613]
  siroheme + 2 H(+) = sirohydrochlorin + Fe(2+) [RHEA:24360]
  Evidence for the pathway: by sequence model

Sub-pathway: siroheme from sirohydrochlorin
Step 1 of 1: Siroheme synthase, gene cysG (Z4729), UniProt P0AEA9, EC 2.1.1.107, 1.3.1.76, 4.99.1.4
  uroporphyrinogen III + 2 S-adenosyl-L-methionine = precorrin-2 + 2 S-adenosyl-L-homocysteine + H(+) [RHEA:32459]
  precorrin-2 + NAD(+) = sirohydrochlorin + NADH + 2 H(+) [RHEA:15613]
  siroheme + 2 H(+) = sirohydrochlorin + Fe(2+) [RHEA:24360]
  Function: Multifunctional enzyme that catalyzes the SAM-dependent methylations of uroporphyrinogen III at position C-2 and C-7 to form precorrin-2 via precorrin-1. Then it catalyzes the NAD-dependent ring dehydrogenation of precorrin-2 to yield sirohydrochlorin. Finally, it catalyzes the ferrochelation of sirohydrochlorin to yield siroheme.
  Evidence for the pathway: by sequence model
